SHH4 (SGD:S000004154)
GO-CAM causal activity model. Organism: Saccharomyces cerevisiae S288C.

Annotated activities:
- SHH4 acts in mitochondrial electron transport, succinate to ubiquinone [PMID 25328978]
Other statements:
- SHH4 (contributes to succinate dehydrogenase (quinone) activity) [PMID 25328978]
- SHH4 (located in mitochondrial inner membrane) [PMID 10637294]
- SHH4 (located in mitochondrion) [PMID 16823961]
- SHH4 (part of respiratory chain complex II (succinate dehydrogenase)) [PMID 25328978]